IL11RA: pathway-derived functional interactions
Reactome functional interaction network. Organism: Homo sapiens.

- IL11RA acts on [catalysis] IRS1, IRS2, PIK3CB, SHC1, SLA2, SOS1, SOS2.
- IL11RA is functionally linked, without direction, to [same complex, shared input] CXCL8, CXCR2, IL11, IL12RB1, IL12RB2, IL15, IL21, IL2RB, IL6ST, JAK1, JAK2.